Pathway: phenylpropanoid biosynthesis
Organism: Aralia cordata (Udo) (Cordate spikenard)

Class: Aromatic compound metabolism

Member: Probable cinnamyl alcohol dehydrogenase 1, gene CAD1, UniProt P42495, EC 1.1.1.195
  (E)-cinnamaldehyde + NADPH + H(+) => (E)-cinnamyl alcohol + NADP(+) [RHEA:10392]
  (E)-coniferaldehyde + NADPH + H(+) => (E)-coniferol + NADP(+) [RHEA:22444]
  (E)-sinapaldehyde + NADPH + H(+) => (E)-sinapyl alcohol + NADP(+) [RHEA:45704]
  (E)-4-coumaraldehyde + NADPH + H(+) => (E)-4-coumaroyl alcohol + NADP(+) [RHEA:45724]
  (E)-caffeyl aldehyde + NADPH + H(+) => (E)-caffeyl alcohol + NADP(+) [RHEA:45728]
  Cofactors: Zn(2+)
  Function: Involved in lignin biosynthesis. Catalyzes the final step specific for the production of lignin monomers. Catalyzes the NADPH-dependent reduction of coniferaldehyde, 5-hydroxyconiferaldehyde, sinapaldehyde, 4-coumaraldehyde and caffeyl aldehyde to their respective alcohols.
  Evidence for the pathway: by similarity
